Organism: Homo sapiens
EC: 2.7.11.1, 2.7.11.26
Location: Nucleus; Cytoplasm
General function: Involved in protein kinase activity
Specific function: Required for the polarization of forebrain neurons which endows axons and dendrites with distinct properties, possibly by locally regulating phosphorylation of microtubule-associated proteins. May be involved in the regulation of G2/M arrest in response to UV- or methyl methane sulfonate (MMS)- induced, but not IR-induced, DNA damage. Phosphorylates WEE1 and CDC25B in vitro and CDC25C in vitro and in vivo
Domains: Pkinase (PF00069)

Associated metabolites
Magnesium; Sumatriptan; Adenosine triphosphate; ADP

Gene Ontology
Function: binding; protein serine/threonine kinase activity; protein kinase activity; catalytic activity; atp binding; adenyl ribonucleotide binding; adenyl nucleotide binding; purine nucleoside binding; transferase activity; transferase activity, transferring phosphorus-containing groups; nucleoside binding; kinase activity
Process: metabolic process; protein amino acid phosphorylation; phosphorylation; phosphate metabolic process; phosphorus metabolic process; cellular metabolic process

References
PMID 15489334, PMID 19369195, PMID 19413330, PMID 11347906, PMID 17974005, PMID 17344846, PMID 14976552, PMID 15150265

Protein: BR serine/threonine-protein kinase 1 (gene BRSK1, UniProt Q8TDC3, HMDBP01477, locus 19q13.4); also called SAD1 kinase, Serine/threonine-protein kinase SAD-B